MNXR149168: reduced flavodoxin:dinitrogen oxidoreductase (ATP-hydrolysing)

Reaction: H2 + 16 ADP + 4 Oxidized flavodoxin + 2 NH4(+) + 16 phosphate = 16 ATP + N2 + 4 Reduced flavodoxin + 16 H2O
Not balanced or not checked.
EC numbers: 1.19.6.1 (nitrogenase (flavodoxin))

The same reaction in each source database:
- KEGG R05186 (reduced flavodoxin:dinitrogen oxidoreductase (ATP-hydrolysing)): 16 ATP + Nitrogen + 4 Reduced flavodoxin + 16 H2O <=> 16 Orthophosphate + 16 ADP + 4 Oxidized flavodoxin + 2 Ammonia + Hydrogen
